Compound: Taxodone
KEGG compound C09196
Also called: 6,11-Dihydroxyabieta-7,9(11),13-trien-12-one

## Properties
* Formula: C20H28O3
* Exact mass: 316.2038
* Mol weight: 316.43

## Classification
* Phytochemical compounds > Terpenoids > Diterpenoids (C20) > Abietanes

## Cross-references
* CAS: 19039-02-2
* PubChem: 11388
* KNApSAcK: C00003489
* NIKKAJI: J15.514D
